MNXR103200: Prostaglandine E1 transport (ATP-dependent)

Reaction: H(+) (MNXM1) [side 1] + ADP (MNXM40333) [side 1] + prostaglandin E1 (MNXM730388) [side 2] + phosphate (MNXM9) [side 1] = ATP (MNXM3) [side 1] + prostaglandin E1 (MNXM730388) [side 1] + H2O (WATER) [side 1]
Mass and charge balanced. Transport between compartments.
Compounds:
- H(+) (MNXM1; mnx:PROTON), H, charge 1, SMILES [H+]
- ADP (MNXM40333; chebi:456216), C10H12N5O10P2, charge -3, SMILES NC1=NC=NC2=C1N=CN2[C@@H]1O[C@H](COP(=O)([O-])OP(=O)([O-])[O-])[C@@H](O)[C@H]1O
- prostaglandin E1 (MNXM730388; chebi:57397), C20H33O5, charge -1, SMILES CCCCC[C@H](O)/C=C/[C@H]1[C@H](O)CC(=O)[C@@H]1CCCCCCC(=O)[O-]
- phosphate (MNXM9; chebi:43474), HO4P, charge -2, SMILES [H]OP(=O)([O-])[O-]
- ATP (MNXM3; chebi:30616), C10H12N5O13P3, charge -4, SMILES NC1=NC=NC2=C1N=CN2[C@@H]1O[C@H](COP(=O)([O-])OP(=O)([O-])OP(=O)([O-])[O-])[C@@H](O)[C@H]1O
- H2O (WATER; mnx:WATER), H2O, charge 0, SMILES [H]O[H]

The same reaction in each source database:
- BiGG PROSTGE1t3 (Prostaglandine E1 transport (ATP-dependent)): ADP C10H12N5O10P2 [cytosol] + H+ [cytosol] + Phosphate [cytosol] + Prostaglandin E1 [extracellular] = ATP C10H12N5O13P3 [cytosol] + H2O H2O [cytosol] + Prostaglandin E1 [cytosol]
- VMH PROSTGE1t3: Water [cytosol] + ATP [cytosol] + prostaglandin E1(1-) [cytosol] => h [cytosol] + ADP [cytosol] + hydrogenphosphate [cytosol] + prostaglandin E1(1-) [extracellular]
